MNXR143584: D-glucose:ubiquinone oxidoreductase

Reaction: D-glucose (MNXM1364061) + a ubiquinone (MNXM731777) = D-glucono-1,5-lactone (MNXM1369177) + Ubiquinol (MNXM90307)
Not balanced or not checked.
Compounds:
- D-glucose (MNXM1364061; chebi:4167), C6H12O6, charge 0, SMILES OC[C@H]1OC(O)[C@H](O)[C@@H](O)[C@@H]1O
- a ubiquinone (MNXM731777; chebi:16389), C14H18O4, charge 0, SMILES COC1=C(OC)C(=O)C(CC=C(C)C)=C(C)C1=O
- D-glucono-1,5-lactone (MNXM1369177; chebi:16217), C6H10O6, charge 0, SMILES O=C1O[C@H](CO)[C@@H](O)[C@H](O)[C@H]1O
- Ubiquinol (MNXM90307; keggC:C00390), C19H28O4, charge 0, SMILES COC1=C(OC)C(O)=C(C/C=C(\C)CCC=C(C)C)C(C)=C1O
EC numbers: 1.1.5.2 (quinoprotein glucose dehydrogenase (PQQ, quinone))

The same reaction in each source database:
- KEGG R06620 (D-glucose:ubiquinone oxidoreductase): D-Glucose + Ubiquinone <=> D-Glucono-1,5-lactone + Ubiquinol
